F-type H+-transporting ATPase subunit alpha
KEGG ortholog K02132
Symbol: ATPeF1A, ATP5A1, ATP1

Pathways:
- Oxidative phosphorylation (map00190)
- Metabolic pathways (map01100)
- Thermogenesis (map04714)
- Alzheimer disease (map05010)
- Parkinson disease (map05012)
- Amyotrophic lateral sclerosis (map05014)
- Huntington disease (map05016)
- Prion disease (map05020)
- Pathways of neurodegeneration - multiple diseases (map05022)
- Chemical carcinogenesis - reactive oxygen species (map05208)
- Diabetic cardiomyopathy (map05415)

Modules:
- F-type ATPase, eukaryotes (M00158)

Diseases:
- Combined oxidative phosphorylation deficiency (H00891)
- ATP synthase deficiency (H01369)

Genes in model organisms:
- Homo sapiens (human): ATP5F1A
- Mus musculus (house mouse): Atp5f1a
- Drosophila melanogaster (fruit fly): blw
- Caenorhabditis elegans (nematode): atp-1
- Saccharomyces cerevisiae (budding yeast): ATP1
- Arabidopsis thaliana (thale cress): AT2G07698, atp1
- Rattus norvegicus (rat): Atp5f1a
- Danio rerio (zebrafish): atp5f1a
- Schizosaccharomyces pombe (fission yeast): atp1
- Oryza sativa japonica (Japanese rice): 136351757, atp1

Cross-references:
- COG: COG0056
- TC: 3.A.2.1

References:
- Kataoka H and Biswas C. Nucleotide sequence of a cDNA for the alpha subunit of human mitochondrial ATP synthase. Biochim Biophys Acta 1089:393-5 (1991) PMID:1830491
